One subsystem of OptFlux repository model iMF721, a genome-scale metabolic model of an organism that the file does not name: 33 reactions and 21 genes.
The model file names no subsystems; reactions are grouped by the subsystem or pathway that their identifiers have in BiGG, VMH, KEGG or MetaCyc, so a group may be only a fragment of its pathway.

reaction | equation | compartment | EC | gene rule | PMID
Tetradecanoyl-[acyl-carrier protein]:malonyl-CoA | NAD + Myristoyl-ACP <=> NADH + H+ + (2E)-Tetradecenoyl-[acp] | cytosol | 1.3.1.9 | PSHAa0879 | -
(3R)-3-Hydroxypalmitoyl-[acyl-carrier-protein] hydro-lyase | HMA <=> H2O + (2E)-Tetradecenoyl-[acp] | cytosol | 2.3.1.85 | (PSHAa2025) or (PSHAa1491) | -
(3R)-3-Hydroxybutanoyl-[acyl-carrier-protein] hydro-lyase | (R)-3-Hydroxydecanoyl-[acyl-carrier protein] <=> H2O + (2E)-Decenoyl-[acp] | cytosol | 2.3.1.85 | (PSHAa2025) or (PSHAa1491) | -
Decanoyl-[acyl-carrier protein]:malonyl-CoA | NAD + Decanoyl-ACP <=> NADH + H+ + (2E)-Decenoyl-[acp] | cytosol | 1.3.1.9 | PSHAa0879 | -
(3R)-3-Hydroxybutanoyl-[acyl-carrier-protein] hydro-lyase | D-3-Hydroxyhexanoyl-[acp] <=> H2O + (2E)-Hexenoyl-[acp] | cytosol | 2.3.1.85 | (PSHAa2025) or (PSHAa1491) | -
Hexanoyl-[acyl-carrier protein]:malonyl-CoA | NAD + Hexanoyl-ACP <=> NADH + H+ + (2E)-Hexenoyl-[acp] | cytosol | 1.3.1.9 | PSHAa0879 | -
Hexadecanoyl-[acyl-carrier protein]:malonyl-CoA | NAD + hexadecanoyl-acp <=> NADH + H+ + (2E)-Hexadecenoyl-[acp] | cytosol | 1.3.1.9 | PSHAa0879 | -
(3R)-3-Hydroxypalmitoyl-[acyl-carrier-protein] hydro-lyase | R-3-hydroxypalmitoyl-acyl-carrierprotein- <=> H2O + (2E)-Hexadecenoyl-[acp] | cytosol | 2.3.1.85 | (PSHAa2025) or (PSHAa1491) | -
(3R)-3-Hydroxyoctanoyl-[acyl-carrier-protein]:NADP+ oxidoreductase | NADP + (R)-3-Hydroxyoctanoyl-[acyl-carrier protein] <=> NADPH + H+ + 3-oxooctanoyl-acp | cytosol | 1.1.1.100 | (PSHAa1885 and PSHAa0894 and PSHAa2129 and PSHAa2151) or (PSHAa1808) or (PSHAa0875) or (PSHAa0891) | -
(3R)-3-Hydroxybutanoyl-[acyl-carrier-protein] hydro-lyase | (R)-3-Hydroxyoctanoyl-[acyl-carrier protein] <=> H2O + (2E)-Octenoyl-[acp] | cytosol | 2.3.1.85 | (PSHAa2025) or (PSHAa1491) | -
Octanoyl-[acyl-carrier protein]:malonyl-CoA | NAD + Octanoyl-ACP <=> NADH + H+ + (2E)-Octenoyl-[acp] | cytosol | 1.3.1.9 | PSHAa0879 | -
(3R)-3-Hydroxytetradecanoyl-[acyl-carrier-protein]:NADP+ | NADP + HMA <=> NADPH + H+ + 3-oxotetradecanoyl-acp | cytosol | 1.1.1.100 | (PSHAa1885 and PSHAa0894 and PSHAa2129 and PSHAa2151) or (PSHAa1808) or (PSHAa0875) or (PSHAa0891) | -
Dodecanoyl-[acyl-carrier protein]:malonyl-CoA | NAD + Dodecanoyl-ACP <=> NADH + H+ + (2E)-Dodecenoyl-[acp] | cytosol | 1.3.1.9 | PSHAa0879 | -
(3R)-3-Hydroxybutanoyl-[acyl-carrier-protein] hydro-lyase | D-3-Hydroxydodecanoyl-[acp] <=> H2O + (2E)-Dodecenoyl-[acp] | cytosol | 2.3.1.85 | (PSHAa2025) or (PSHAa1491) | -
Butyryl-[acyl-carrier protein]:malonyl-CoA | NAD + Butyryl-ACP <=> NADH + H+ + But-2-enoyl-[acyl-carrier protein] | cytosol | 1.3.1.9 | PSHAa0879 | -
(3R)-3-Hydroxybutanoyl-[acyl-carrier-protein] hydro-lyase | (R)-3-Hydroxybutanoyl-[acyl-carrier protein] <=> H2O + But-2-enoyl-[acyl-carrier protein] | cytosol | 4.2.1.58 | (PSHAa2025) or (PSHAa1491) | -
hexadecanoyl-ACP:[acyl-carrier-protein] transferase | CoA + hexadecanoyl-acp <=> Palmitoyl-CoA + ACP | cytosol | 2.3.1.2 | PSHAa1809 | -
acetyl-CoA:[acyl-carrier-protein] S-acetyltransferase | Acetyl-CoA + ACP <=> CoA + Acetyl-ACP | cytosol | 2.3.1.180 | (PSHAa1806 and PSHAb0304) or (PSHAb0304 and PSHAa1382) | -
Acyl-[acyl-carrier-protein]:malonyl-[acyl-carrier-protein] | H+ + Malonyl-acyl-carrierprotein- + Acetyl-ACP => CO2 + Acetoacetyl-ACP + ACP | cytosol | 2.3.1.41 | (PSHAa1806 and PSHAb0304) or (PSHAb0304 and PSHAa1382) or (PSHAa2080) | -
(3R)-3-Hydroxybutanoyl-[acyl-carrier protein]:NADP+ oxidoreductase | NADP + (R)-3-Hydroxybutanoyl-[acyl-carrier protein] <=> NADPH + H+ + Acetoacetyl-ACP | cytosol | 1.1.1.100 | (PSHAa1885 and PSHAa0894 and PSHAa2129 and PSHAa2151) or (PSHAa1808) or (PSHAa0875) or (PSHAa0891) | -
malonyl-ACP:[acyl-carrier-protein] transferase | Malonyl-CoA + ACP <=> CoA + Malonyl-acyl-carrierprotein- | cytosol | 2.3.1.39 | PSHAa1809 | -
Decanoyl-[acyl-carrier protein]:malonyl-[acyl-carrier-protein] | H+ + Decanoyl-ACP + Malonyl-acyl-carrierprotein- => CO2 + 3-oxododecanoyl-acp + ACP | cytosol | 2.3.1.41 | (PSHAa1806 and PSHAb0304) or (PSHAb0304 and PSHAa1382) or (PSHAa2080) | -
(3R)-3-Hydroxydodecanoyl-[acyl-carrier-protein]:NADP+ oxidoreductase | NADP + D-3-Hydroxydodecanoyl-[acp] <=> NADPH + H+ + 3-oxododecanoyl-acp | cytosol | 1.1.1.100 | (PSHAa1885 and PSHAa0894 and PSHAa2129 and PSHAa2151) or (PSHAa1808) or (PSHAa0875) or (PSHAa0891) | -
butyryl-[acyl-carrier protein]:malonyl-[acyl-carrier-protein] | H+ + Butyryl-ACP + Malonyl-acyl-carrierprotein- => CO2 + 3-Oxohexanoyl-[acp] + ACP | cytosol | 2.3.1.41 | (PSHAa1806 and PSHAb0304) or (PSHAb0304 and PSHAa1382) or (PSHAa2080) | -
(3R)-3-Hydroxyhexanoyl-[acyl-carrier-protein]:NADP+ oxidoreductase | NADP + D-3-Hydroxyhexanoyl-[acp] <=> NADPH + H+ + 3-Oxohexanoyl-[acp] | cytosol | 1.1.1.100 | (PSHAa1885 and PSHAa0894 and PSHAa2129 and PSHAa2151) or (PSHAa1808) or (PSHAa0875) or (PSHAa0891) | -
Tetradecanoyl-[acyl-carrier protein]:malonyl-[acyl-carrier-protein] | H+ + Myristoyl-ACP + Malonyl-acyl-carrierprotein- => CO2 + 3-oxohexadecanoyl-acp + ACP | cytosol | 2.3.1.41 | (PSHAa1806 and PSHAb0304) or (PSHAb0304 and PSHAa1382) or (PSHAa2080) | -
(3R)-3-Hydroxypalmitoyl-[acyl-carrier-protein]:NADP+ oxidoreductase | NADP + R-3-hydroxypalmitoyl-acyl-carrierprotein- <=> NADPH + H+ + 3-oxohexadecanoyl-acp | cytosol | 1.1.1.100 | (PSHAa1885 and PSHAa0894 and PSHAa2129 and PSHAa2151) or (PSHAa1808) or (PSHAa0875) or (PSHAa0891) | -
hexanoyl-[acyl-carrier protein]:malonyl-[acyl-carrier-protein] | H+ + Hexanoyl-ACP + Malonyl-acyl-carrierprotein- => CO2 + 3-oxooctanoyl-acp + ACP | cytosol | 2.3.1.41 | (PSHAa1806 and PSHAb0304) or (PSHAb0304 and PSHAa1382) or (PSHAa2080) | -
dodecanoyl-[acyl-carrier-protein]:malonyl-[acyl-carrier-protein] | H+ + Dodecanoyl-ACP + Malonyl-acyl-carrierprotein- => CO2 + 3-oxotetradecanoyl-acp + ACP | cytosol | 2.3.1.41 | (PSHAa1806 and PSHAb0304) or (PSHAb0304 and PSHAa1382) or (PSHAa2080) | -
Octanoyl-[acyl-carrier protein]:malonyl-[acyl-carrier-protein] | H+ + Octanoyl-ACP + Malonyl-acyl-carrierprotein- => CO2 + 3-oxodecanoyl-acp + ACP | cytosol | 2.3.1.41 | (PSHAa1806 and PSHAb0304) or (PSHAb0304 and PSHAa1382) or (PSHAa2080) | -
(3R)-3-Hydroxydecanoyl-[acyl-carrier-protein]:NADP+ oxidoreductase | NADP + (R)-3-Hydroxydecanoyl-[acyl-carrier protein] <=> NADPH + H+ + 3-oxodecanoyl-acp | cytosol | 1.1.1.100 | (PSHAa1885 and PSHAa0894 and PSHAa2129 and PSHAa2151) or (PSHAa1808) or (PSHAa0875) or (PSHAa0891) | -
Palmitate:CoA ligase (AMP-forming) | ATP + CoA + H+ + Palmitate => PPi + AMP + Palmitoyl-CoA | cytosol | 6.2.1.3 | (PSHAa1394 and PSHAb0502) or (PSHAa2132 and PSHAa2134) | -
Acetyl-CoA:carbon-dioxide ligase (ADP-forming) | ATP + Acetyl-CoA + H2CO3 <=> ADP + Phosphate + H+ + Malonyl-CoA | cytosol | 6.4.1.2 | PSHAa1449 and PSHAa0265 | -

Genes: PSHAa0879, PSHAa2025, PSHAa1491, PSHAa1885, PSHAa0894, PSHAa2129, PSHAa2151, PSHAa1808, PSHAa0875, PSHAa0891, PSHAa1806, PSHAb0304, PSHAa1382, PSHAa2080, PSHAa1809, PSHAa1394, PSHAb0502, PSHAa2132, PSHAa2134, PSHAa1449, PSHAa0265

Subsystem: Fatty acid biosynthesis